Organism: Homo sapiens
EC: 3.2.1.1
Specific function: Calcium-binding enzyme that initiates starch digestion in the oral cavity (PubMed:12527308). Catalyzes the hydrolysis of internal (1->4)-alpha-D-glucosidic bonds, yielding a mixture of maltose, isomaltose, small amounts of glucose as well as small linear and branched oligosaccharides called dextrins (PubMed:12527308).
Domains: Alpha-amylase (PF00128), Alpha-amylase_C; (PF02806)

## Pathways
Carbohydrate digestion and absorption (map04973); Pancreatic secretion (map04972); Salivary secretion (map04970); Starch and sucrose metabolism (map00500)

## Gene Ontology
Biological process: oligosaccharide metabolic process
Cellular component: extracellular vesicular exosome; extracellular space
Molecular function: alpha-amylase activity (releasing maltohexaose); chloride ion binding; alpha-amylase activity; calcium ion binding

## References
PMID 14702039, PMID 15489334, PMID 16710414, PMID 16740002, PMID 2423416, PMID 6610603, PMID 2452973, PMID 2442579, PMID 1710976, PMID 15299664, PMID 12527308

Protein: Alpha-amylase 1A (gene AMY1A, UniProt P0DUB6, HMDBP14635); also called 1,4-alpha-D-glucan glucanohydrolase 1, Salivary alpha-amylase